A compound

Properties
- Formula: C24H40O4
- Exact mass: 392.2927
- Mol weight: 392.57

Pathways
- Secondary bile acid biosynthesis (map00121)

Classification
- Lipids > ST  Sterol lipids > ST04 Bile acids and derivatives > ST0401 C24 bile acids, alcohols, and derivatives

Name of this compound: 3beta,12alpha-Dihydroxy-5beta-cholanoate
KEGG compound C20865
Also called: 3beta,12alpha-Dihydroxy-5beta-cholanoic acid

Cross-references
- CAS: 570-63-8
- PubChem: 254741331
- LIPIDMAPS: LMST04010042
